ATG14: innate immunity interactions
Curated in InnateDB. Organism: Homo sapiens.

- ATG14 interacts with BECN1 (physical association). anti tag coimmunoprecipitation, epithelial cell, embryonic kidney cell line, PMID 18843052; tandem affinity purification, epithelial cell, breast adenocarcinoma cell line, PMID 19270696; anti tag coimmunoprecipitation, epithelial cell, breast adenocarcinoma cell line, PMID 19270696; two hybrid, PMID 19270696; tandem affinity purification, epithelial cell, osteosarcoma cell line, PMID 19050071; coimmunoprecipitation, epithelial cell, osteosarcoma cell line, PMID 19050071; anti tag coimmunoprecipitation, epithelial cell, embryonic kidney cell line, PMID 19050071; affinity chromatography technology, PMID 20562859; two hybrid, PMID 22081109; affinity chromatography technology, PMID 20711182; affinity chromatography technology, PMID 19270696; affinity chromatography technology, PMID 24980960; affinity chromatography technology, PMID 18843052; affinity chromatography technology, PMID 19050071
- ATG14 interacts with PIK3C3 (physical association). anti tag coimmunoprecipitation, epithelial cell, embryonic kidney cell line, PMID 18843052; anti tag coimmunoprecipitation, epithelial cell, osteosarcoma cell line, PMID 19050071; affinity chromatography technology, PMID 20562859; affinity chromatography technology, PMID 19270696; affinity chromatography technology, PMID 23262492; affinity chromatography technology, PMID 24980960; affinity chromatography technology, PMID 18843052; affinity chromatography technology, PMID 19050071
- ATG14 interacts with PIK3R4 (physical association). anti tag coimmunoprecipitation, epithelial cell, embryonic kidney cell line, PMID 18843052; affinity chromatography technology, PMID 20562859; affinity chromatography technology, PMID 19270696; affinity chromatography technology, PMID 23262492
- BECN1 physically interacts with ATG14 (physical interaction). pull down, PMID 19050071; anti bait coimmunoprecipitation, PMID 19050071; fluorescent resonance energy transfer, PMID 20711182; two hybrid, PMID 19270696
- Complex of 3 interactors (physical association). coimmunoprecipitation, epithelial cell, embryonic kidney cell line, PMID 18843052
- Complex of 4 interactors (physical association). coimmunoprecipitation, epithelial cell, embryonic kidney cell line, PMID 19270696